2,3-bis(3'-hydroxybenzyl)butane-1,4-diol
Mus musculus, Comparative Toxicogenomics Database, MeSH C029498

Interactions in context:
- 2,3-bis(3'-hydroxybenzyl)butane-1,4-diol inhibits the reaction [Estradiol results in increased expression of KDR protein] (PMID 17289903)
